Curated chemical-gene interactions, Comparative Toxicogenomics Database
Organism: Rattus norvegicus

The compound results in increased expression of mRNA:
- Bax, Fas (PMID 17268770)

The compound results in increased expression of protein:
- Bax, Fas (PMID 17268770)

The compound results in increased activity of protein:
- Casp3, Casp9 (PMID 17268770)

Effects on cell and tissue processes:
- the compound results in decreased spermatogenesis, in Testis (PMID 17268770)

Compound: acyline (MeSH C109238)
